# Probable N-acetylneuraminic acid outer membrane channel protein nanC (nanC, b4311, UniProt P69856); also called NanR-regulated channel, Porin nanC

Organism: Escherichia coli K-12 MG1655
Location: Cell outer membrane
General function: Involved in oligosaccharide transporting porin activity
Specific function: Outer membrane channel protein allowing the entry of N- acetylneuraminic acid (Neu5Ac or sialic acid) into the bacteria (Probable). NanC proteins form high-conductance channels which are open at low membrane potentials and which have a weak anion selectivity

## Metabolites
N-Acetylneuraminic acid

## References
PMID 9278503, PMID 7610040, PMID 15743943, PMID 16738553